MNXR175100: xenobiotic-transporting ATPase

Reaction: H(+) [side 1] + 3''-deamino-3''-hydroxykanamycin C [side 2] + ADP [side 1] + phosphate [side 1] = 3''-deamino-3''-hydroxykanamycin C [side 1] + ATP [side 1] + H2O [side 1]
Mass and charge balanced. Transport between compartments.
Compounds:
- H(+) (MNXM1; mnx:PROTON), H, charge 1, SMILES [H+]
- 3''-deamino-3''-hydroxykanamycin C (MNXM38913; chebi:72945), C18H38N3O12, charge 3, SMILES [NH3+][C@H]1[C@@H](O[C@H]2[C@H](O)[C@@H](O[C@H]3O[C@H](CO)[C@@H](O)[C@H](O)[C@H]3O)[C@H]([NH3+])C[C@@H]2[NH3+])O[C@H](CO)[C@@H](O)[C@@H]1O
- ADP (MNXM40333; chebi:456216), C10H12N5O10P2, charge -3, SMILES NC1=NC=NC2=C1N=CN2[C@@H]1O[C@H](COP(=O)([O-])OP(=O)([O-])[O-])[C@@H](O)[C@H]1O
- phosphate (MNXM9; chebi:43474), HO4P, charge -2, SMILES [H]OP(=O)([O-])[O-]
- ATP (MNXM3; chebi:30616), C10H12N5O13P3, charge -4, SMILES NC1=NC=NC2=C1N=CN2[C@@H]1O[C@H](COP(=O)([O-])OP(=O)([O-])OP(=O)([O-])[O-])[C@@H](O)[C@H]1O
- H2O (WATER; mnx:WATER), H2O, charge 0, SMILES [H]O[H]
EC numbers: 3.6.3.44 (Transferred entry: 7.6.2.2)

The same reaction in each source database:
- ModelSEED rxn18798 (xenobiotic-transporting ATPase; 3.6.3.44-RXN.ce.metaexp.CPD-14153_CPD-14153; ATP phosphohydrolase (steroid-exporting); ATP phosphohydrolase (xenobiotic-exporting); MDR protein; P-glycoprotein; PDR protein; multidrug-resistance protein; pleiotropic-drug-resistance protein; steroid-transporting ATPase): H2O [inside] + ATP [inside] + 6-O-Glc-paromamine [inside] = ADP [inside] + Phosphate [inside] + H+ [inside] + 6-O-Glc-paromamine [outside]
